Protamine
KEGG compound C01609

Reactions
* ATP + Protamine <=> ADP + O-Phosphoprotamine (R03632, EC 2.7.11.1)

Classification
* Anatomical Therapeutic Chemical (ATC) classification > V VARIOUS > V03 ALL OTHER THERAPEUTIC PRODUCTS > V03A ALL OTHER THERAPEUTIC PRODUCTS > V03AB Antidotes > V03AB14 Protamine

Comment
* ATC code: V03AB14
* Drug group: DG01154

Cross-references
* CAS: 9012-00-4
* PubChem: 4762
